Reaction: isovitexin 2''-O-arabinoside (MNXM727230) = isovitexin (MNXM732874)
Not balanced or not checked.
Compounds:
- isovitexin 2''-O-arabinoside (MNXM727230; chebi:75435), C26H28O14, charge 0, SMILES O=C1C=C(C2=CC=C(O)C=C2)OC2=CC(O)=C([C@@H]3O[C@H](CO)[C@@H](O)[C@H](O)[C@H]3O[C@@H]3OC[C@H](O)[C@H](O)[C@H]3O)C(O)=C12
- isovitexin (MNXM732874; chebi:58447), C21H19O10, charge -1, SMILES O=C1C=C(C2=CC=C(O)C=C2)OC2=C1C(O)=C([C@@H]1O[C@H](CO)[C@@H](O)[C@H](O)[C@H]1O)C([O-])=C2

The same reaction in each source database:
- KEGG: Isovitexin <=> Isovitexin 2''-O-arabinoside
- ModelSEED: Isovitexin = Isovitexin 2''-O-arabinoside

Names: R08126

Source identifiers: KEGG R08126, ModelSEED rxn11512
MetaNetX MNXR111705
